One subsystem of OptFlux repository model iJK849, a genome-scale metabolic model of an organism that the file does not name: 14 reactions.

1. LKRSDH
   lys + oxoglut + Nicotinamide adenine dinucleotide phosphate - reduced + H+ → Nicotinamide adenine dinucleotide phosphate + H2O + sacc  (mitochondrion)

2. LKRSDH1
   sacc + Nicotinamide adenine dinucleotide + H2O ⇌ glu + Nicotinamide adenine dinucleotide - reduced + H+ + ally  (mitochondrion)

3. LYS2
   ally + Nicotinamide adenine dinucleotide phosphate + H2O → amadp + Nicotinamide adenine dinucleotide phosphate - reduced + H+  (mitochondrion)

4. KAT2
   amadp + oxoglut ⇌ glu + oxad  (mitochondrion)

5. 2-oxoadipate dehydrogenase complex
   oxad + Coenzyme A + Nicotinamide adenine dinucleotide → glucoa + CO2 + Nicotinamide adenine dinucleotide - reduced + H+  (mitochondrion)

6. DLST
   gdlipoE + Coenzyme A ⇌ glucoa + dilipoE  (mitochondrion)

7. GCOADH
   glucoa + Flavin adenine dinucleotide oxidized → Flavin adenine dinucleotide reduced + CO2 + but2enoyl_coa  (mitochondrion)

8. PAAF_M
   but2enoyl_coa + H2O → 3hydrobut_coa  (mitochondrion)

9. HADH_M
   3hydrobut_coa + Nicotinamide adenine dinucleotide ⇌ Nicotinamide adenine dinucleotide - reduced + H+ + actcoa  (mitochondrion)

10. OGDH
   oxad + lipoE → CO2 + gdlipoE  (mitochondrion)

11. LYS
   ally + Nicotinamide adenine dinucleotide + H2O → amadp + Nicotinamide adenine dinucleotide - reduced + H+  (mitochondrion)

12. PAAF
   but2enoyl_coa + H2O → 3hydrobut_coa  (cytosol)

13. HADH
   3hydrobut_coa + Nicotinamide adenine dinucleotide ⇌ Nicotinamide adenine dinucleotide - reduced + H+ + actcoa  (cytosol)

14. ATOB_1
   actcoa + Coenzyme A → 2 acca  (cytosol)

Subsystem: lysine degradation